2-amino-1-methyl-6-phenylimidazo(4,5-b)pyridine
Capra hircus, Comparative Toxicogenomics Database, MeSH C049584

Interactions in context:
- ABCG2 protein results in increased transport of 2-amino-1-methyl-6-phenylimidazo(4,5-b)pyridine (PMID 23652544)
- Equol inhibits the reaction [ABCG2 protein results in increased transport of 2-amino-1-methyl-6-phenylimidazo(4,5-b)pyridine] (PMID 23652544)
- tryptoquivaline inhibits the reaction [ABCG2 protein results in increased transport of 2-amino-1-methyl-6-phenylimidazo(4,5-b)pyridine] (PMID 23652544)
